2-Oxo-5-aminovalerate (cpd00815) in ModelSEED biochemistry

formula C5H9NO3, charge 0, mass 131.0; SMILES [NH3+]CCCC(=O)C(=O)[O-]; InChIKey BWHGMFYTDQEALD-UHFFFAOYSA-N

Synonyms: 2-Oxo-5-amino-pentanoate; 2-Oxo-5-aminopentanoate; 2-keto-5-aminovalerate; 2-keto-ornithine; 5-Amino-2-oxopentanoate; 5-Amino-2-oxopentanoic acid; 5-amino-2-oxo-pentanoate; 5-amino-2-oxo-pentanoic acid

KEGG C01110; MetaCyc 5-AMINO-2-OXOPENTANOATE; ChEBI 58802; BiGG 5a2opntn

Formed in:
- H2O + O2 + D-Ornithine => NH3 + H2O2 + 2-Oxo-5-aminovalerate (rxn01778, EC 1.4.3.3)
- 2-Oxoglutarate + Ornithine <=> L-Glutamate + 2-Oxo-5-aminovalerate (rxn02325, EC 2.6.1.8)
- H2O + 2-Oxo-5-guanidinopentanoate => Urea + 2-Oxo-5-aminovalerate (rxn02327)
- D-Ornithine + 2-Oxo acid <=> 2-Oxo-5-aminovalerate + D-Amino acid (rxn06168, EC 2.6.1.21)
- 2-Oxoglutarate + D-Ornithine <=> L-Glutamate + 2-Oxo-5-aminovalerate (rxn15394, EC 2.6.1.8)
- 2-Oxoglutarate + Ornithine <=> L-Glutamate + 2-Oxo-5-aminovalerate (rxn39386)
- H2O + O2 + Ornithine => NH3 + H2O2 + 2-Oxo-5-aminovalerate (rxn55017)
Consumed in:
- 2-Oxo-5-aminovalerate => H2O + H+ + 1-Pyrroline-2-carboxylate (rxn02326)